Drug: Edoxaban tosylate (USAN)
KEGG drug D11568

[Properties]
Formula: C24H30ClN7O4S. C7H8O3S
Exact mass: 719.1963
Mol weight: 720.26

[Efficacy]
Antithrombotic, Factor Xa inhibitor

[Targets]
F10a

[Pathways of the targets]
Complement and coagulation cascades (hsa04610)

[Metabolism]
Transporter: ABCB1

[Class]
Blood modifier agent
DG01950  Antithrombotic agent
DG01662  Factor Xa inhibitor
DG03320  Direct oral anticoagulant (DOAC)
Transporter substrate
DG01665  ABCB1 substrate

[Classification]
Anatomical Therapeutic Chemical (ATC) classification > B BLOOD AND BLOOD FORMING ORGANS > B01 ANTITHROMBOTIC AGENTS > B01A ANTITHROMBOTIC AGENTS > B01AF Direct factor Xa inhibitors > B01AF03 Edoxaban
Drug groups > Blood modifier agent > DG01950  Antithrombotic agent > DG01662  Factor Xa inhibitor > DG01398  Edoxaban
Drug groups > Blood modifier agent > DG01950  Antithrombotic agent > DG03320  Direct oral anticoagulant (DOAC) > DG01398  Edoxaban
Drug groups > Transporter substrate > DG01665  ABCB1 substrate > DG01398  Edoxaban
Target-based classification of drugs > Peptidases and inhibitors > Serine peptidases > Chymotrypsin family > F10a
Drug metabolizing enzymes and transporters [br08309.html] > Drug transporters

[Comment]
Prophylaxis of thromboembolic complications associated with atrial fibrillation, treatment and prevention of VTE
ATC code: B01AF03
Chemical structure group: DG01398
Product (DG01398): D09546<JP/US>

[Cross-references]
CAS: 480449-71-6
PubChem: 384585543
